Text mining of the figure suggests these Homo sapiens genes: SMAD4, SMAD2, SMAD3, CDH1, CDH2

Caption: Figure
Paper: Polyhydroxylated Fullerene C60(OH)40 Nanofilms Promote the Mesenchymal–Epithelial Transition of Human Liver Cancer Cells via the TGF-β1/Smad Pathway. Malwina Sosnowska, et al. J Inflamm Res. 2023;16:3739-3761. PMC10474868, F1
Pathway figure: Polyhydroxylated Fullerene C60(OH)40 Nanofilms Promote the Mesenchymal–Epithelial Transition of Human Liver Cancer Cells via the TGFB1/Smad Pathway
